Pathway figure: Model for B. pertussis CyaA regulated complex signaling pathways to block the monocyte differentiation and to trigger macrophage dedifferentiation
Paper: Adenylate Cyclase Toxin Tinkering With Monocyte-Macrophage Differentiation. Jawid Nazir Ahmad, et al. Front Immunol. 2020;11:2181. PMC7516048, F2
Automatic matches of the figure's words to Homo sapiens gene names (unchecked): RHOA, LATS1, LATS2
Automatic matches of the figure's words to Mus musculus gene names (unchecked): ac, Rhoa, Lats1, Lats2

Caption: Model for B. pertussis CyaA regulated complex signaling pathways to block the monocyte differentiation and to trigger macrophage dedifferentiation. CyaA toxin recognizes CD11b molecule on phagocytes to translocate its adenylate cyclase (AC) domain across the cell membrane. Upon interaction with the host cell protein calmodulin, AC enzyme gets activated and catalyzes the conversion of cellular ATP to cAMP. cAMP signal transduction via PKA then inactivates RhoA and/OR activates LATS1/2 to inhibit Yap regulated gene expression and prevents monocytes from acquiring bigger cell size, a typical macrophage feature; this signaling pathway could also block the macrophages from retaining large cell size and triggers their dedifferentiation. The decrease in Yap activity is paralleled by the inactivation of AKT/PKB to suppress the cell growth signaling in order to reduce cell size. Elevated cAMP level subverts IL-2 receptor signaling which upregulates the M-CSF receptor expression and that makes the monocyte less sensitive to pro-differentiating M-CSF growth factor. These complex CyaA-mediated signaling events culminate in subverting macrophage-based host protective functions to compromise the anti-Bordetella host immune responses.
